Pathway: xylan degradation
Organism: Aspergillus nidulans (strain FGSC A4 / ATCC 38163 / CBS 112.46 / NRRL 194 / M139) (Emericella nidulans)

Class: Glycan degradation

Member: Acetylxylan esterase A, gene axeA, UniProt Q5B037, EC 3.1.1.72
  Deacetylation of xylans and xylo-oligosaccharides.
  Location: Secreted
  Function: Acetylxylan esterase involved in the hydrolysis of xylan, a major structural heterogeneous polysaccharide found in plant biomass representing the second most abundant polysaccharide in the biosphere, after cellulose. Degrades acetylated xylans by cleaving acetyl side groups from the hetero-xylan backbone.
Member: Exo-1,4-beta-xylosidase bxlB, gene bxlB, UniProt Q5ATH9, EC 3.2.1.37
  Hydrolysis of (1->4)-beta-D-xylans, to remove successive D-xylose residues from the non-reducing termini.
  Location: Secreted
  Function: Xylan 1,4-beta-xylosidase involved in the hydrolysis of xylan, a major structural heterogeneous polysaccharide found in plant biomass representing the second most abundant polysaccharide in the biosphere, after cellulose. Active against rye arabinoxylan and xylohexaose, but not paranitrophenyl-beta-xyloside.
Member: Endo-1,4-beta-xylanase A, gene xlnA, UniProt P55332, EC 3.2.1.8
  Endohydrolysis of (1->4)-beta-D-xylosidic linkages in xylans.
  Location: Secreted
Member: Endo-1,4-beta-xylanase B, gene xlnB, UniProt P55333, EC 3.2.1.8
  Endohydrolysis of (1->4)-beta-D-xylosidic linkages in xylans.
  Location: Secreted
Member: Endo-1,4-beta-xylanase C, gene xlnC, UniProt Q00177, EC 3.2.1.8
  Endohydrolysis of (1->4)-beta-D-xylosidic linkages in xylans.
  Location: Secreted
Member: Exo-1,4-beta-xylosidase xlnD, gene xlnD, UniProt Q5BAS1, EC 3.2.1.37
  Hydrolysis of (1->4)-beta-D-xylans, to remove successive D-xylose residues from the non-reducing termini.
  Location: Secreted
